EC 1.8.1.14, CoA-disulfide reductase (SABIO-RK enzyme)
Other names: CoA:NAD(P)+ oxidoreductase; CoA-disulfide reductase (NADH2); NADH2:CoA-disulfide oxidoreductase; CoA:NAD+ oxidoreductase; CoADR; coenzyme A disulfide reductase
Class: Oxidoreductases > Acting on a sulfur group of donors > With NAD(+) or NADP(+) as acceptor

Reactions measured:
- NAD+ + 2 Coenzyme A <-> NADH + H+ + CoA-disulfide
- NADP+ + 2 Coenzyme A <-> H+ + NADPH + CoA-disulfide
- H+ + NADPH + 3'-Dephospho-CoA-disulfide <-> NADP+ + 2 3'-Dephospho-CoA
- H+ + NADPH + 4,4'-Diphosphopantethine <-> NADP+ + 2 4'-Phosphopantetheine
- NADP+ + Coenzyme A + Reduced glutathione <-> H+ + NADPH + CoA-glutathione